FIT3 (SGD:S000005910)
GO-CAM causal activity model. Organism: Saccharomyces cerevisiae S288C.

Annotated activities:
- FIT3 has no recorded molecular function [no data found: GO_REF:0000015]
- FIT3 acts in siderophore transport [direct assay: PMID 12196168]
Other statements:
- FIT3 (located in cell periphery) [high throughput direct assay: PMID 26928762]
- FIT3 (located in fungal-type cell wall) [direct assay: PMID 10383953]
- FIT3 (located in fungal-type vacuole) [high throughput direct assay: PMID 26928762]